# diphosphoinositol-polyphosphate diphosphatase
KEGG ortholog K07766
EC: 3.6.1.52

Functional classification:
  KEGG Orthology (KO) > Not Included in Pathway or Brite > Unclassified: metabolism > Enzymes with EC numbers
  Enzymes > 3. Hydrolases > 3.6  Acting on acid anhydrides > 3.6.1  In phosphorus-containing anhydrides > 3.6.1.52  diphosphoinositol-polyphosphate diphosphatase

Genes in model organisms:
  Homo sapiens (human): NUDT4, NUDT3, NUDT10, NUDT4B, NUDT11
  Mus musculus (house mouse): Nudt10, Nudt3, Nudt11, Nudt4
  Drosophila melanogaster (fruit fly): Aps
  Caenorhabditis elegans (nematode): R119.3, Y92H12BL.5
  Saccharomyces cerevisiae (budding yeast): DDP1
  Arabidopsis thaliana (thale cress): NUDT12, NUDT18, NUDT4, NUDT21, NUDT17, NUDT16, NUDX13
  Rattus norvegicus (rat): 134484128, Nudt3, Nudt11, Nudt4
  Danio rerio (zebrafish): nudt4a, nudt3a, nudt4b, nudt3b
  Schizosaccharomyces pombe (fission yeast): aps1
  Oryza sativa japonica (Japanese rice): 4329494, 4330642, 4334531, 4335718, 4340670, 4342715, 4350639

Cross-references:
  GO: 0008486

References:
  Safrany ST et al. A novel context for the 'MutT' module, a guardian of cell integrity, in a diphosphoinositol polyphosphate phosphohydrolase. EMBO J 17:6599-607 (1998) PMID:9822604
  Caffrey JJ et al. Discovery of molecular and catalytic diversity among human diphosphoinositol-polyphosphate phosphohydrolases. An expanding Nudt family. J Biol Chem 275:12730-6 (2000) doi:10.1074/jbc.275.17.12730
  Hidaka K et al. An adjacent pair of human NUDT genes on chromosome X are preferentially expressed in testis and encode two new isoforms of diphosphoinositol polyphosphate phosphohydrolase. J Biol Chem 277:32730-8 (2002) doi:10.1074/jbc.M205476200
